Nitrogen metabolism in an organism that the file does not name
Subsystem of OptFlux repository model iCM925, a genome-scale metabolic model of an organism that the file does not name. It holds 8 reactions and 18 genes.

- atp + carbm → adp + cbp in the cytoplasm. CBMK2, encoded by Cbei_1969.
- 16 atp + 4 fdxrd + 16 h2o + n2 → 16 adp + 4 fdxox + 6 h + h2 + 2 nh4 + 16 pi in the cytoplasm. DNOR, encoded by Cbei_0632 or Cbei_0631 or Cbei_0623 or Cbei_0621 or Cbei_0620 or Cbei_0613 or Cbei_0612 or Cbei_2005 or Cbei_2004 or Cbei_2003 or Cbei_2002 or Cbei_1999.
- 3 fdxrd + 8 h + no2 → 3 fdxox + 2 h2o + nh4 in the cytoplasm. FODR, encoded by Cbei_0832 or Cbei_3024.
- akg + fdxrd + gln-L + 2 h → fdxox + 2 glu-L in the cytoplasm. GLUSF, encoded by Cbei_4204.
- h2co3 ⇌ co2 + h2o in the cytoplasm. Carboxylic acid dissociation, encoded by Cbei_4425.
- co2 + h2o ⇌ h + hco3 in the cytoplasm. HCO3 equilibration reaction (EC 4.2.1.1), encoded by Cbei_4425.
- 4 h + 3 nadh + no2 → h2o + 3 nad + nh4oh in the cytoplasm. Nitrite reductase (NADH), encoded by Cbei_3019.
- 4 h + 3 nadph + no2 → h2o + 3 nadp + nh4oh in the cytoplasm. Nitrite reductase (NADPH) (EC 1.7.1.4), encoded by Cbei_3019.

Genes: Cbei_1969, Cbei_0632, Cbei_0631, Cbei_0623, Cbei_0621, Cbei_0620, Cbei_0613, Cbei_0612, Cbei_2005, Cbei_2004, Cbei_2003, Cbei_2002, Cbei_1999, Cbei_0832, Cbei_3024, Cbei_4204, Cbei_4425, Cbei_3019